MNXR175998: S-adenosyl-L-methionine:gibberellin A9 O-methyltransferase

Reaction: S-adenosyl-L-homocysteine + Methyl gibberellin A9 + H(+) = S-adenosyl-L-methionine + Gibberellin A9
Mass and charge balanced.
Compounds:
- S-adenosyl-L-homocysteine (MNXM1102167; chebi:57856), C14H20N6O5S, charge 0, SMILES NC1=NC=NC2=C1N=CN2[C@@H]1O[C@H](CSCC[C@H]([NH3+])C(=O)[O-])[C@@H](O)[C@H]1O
- Methyl gibberellin A9 (MNXM1107951; keggC:C20632), C20H26O4, charge 0, SMILES C=C1C[C@]23C[C@H]1CC[C@H]2[C@@]12CCC[C@](C)(C(=O)O1)[C@H]2[C@@H]3C(=O)OC
- H(+) (MNXM1; mnx:PROTON), H, charge 1, SMILES [H+]
- S-adenosyl-L-methionine (MNXM1363767; chebi:59789), C15H23N6O5S, charge 1, SMILES C[S+](CC[C@H]([NH3+])C(=O)[O-])C[C@H]1O[C@@H](N2C=NC3=C2N=CN=C3N)[C@H](O)[C@@H]1O
- Gibberellin A9 (MNXM1364193; keggC:C11863), C19H24O4, charge 0, SMILES C=C1C[C@]23C[C@H]1CC[C@H]2[C@@]12CCC[C@](C)(C(=O)O1)[C@H]2[C@@H]3C(=O)O
EC numbers: 2.1.1.-; 2.1.1.275 (gibberellin A9 O-methyltransferase)

The same reaction in each source database:
- KEGG R10449 (S-adenosyl-L-methionine:gibberellin A9 O-methyltransferase): S-Adenosyl-L-methionine + Gibberellin A9 <=> S-Adenosyl-L-homocysteine + Methyl gibberellin A9
- ModelSEED rxn21726 (RXN-11358.c): S-Adenosyl-L-methionine + Gibberellin A9 = S-Adenosyl-homocysteine + GA9 methyl ester
- ModelSEED rxn40244 (S-adenosyl-L-methionine:gibberellin A9 O-methyltransferase): S-Adenosyl-L-methionine + Gibberellin A9 = S-Adenosyl-homocysteine + Methyl gibberellin A9
